Regulon: PerR regulon
Species: Streptococcus pyogenes M1 GAS
Database: CollecTF
Regulator gene: Q9A1M6

Repressed targets (1):
- SPy_1531: site CGATAATGATTCTAA at NC_002737.1:1260072-1260086, qPCR [quantitative real-time], PMID 15612930
